L-tryptophan biosynthesis in Glaesserella parasuis serovar 5 (strain SH0165) (Haemophilus parasuis)

Class: Amino-acid biosynthesis

Sub-pathway: L-tryptophan from chorismate
Step 2 of 5: Anthranilate phosphoribosyltransferase, gene trpD (HAPS_1995), UniProt B8F815, EC 2.4.2.18
  N-(5-phospho-beta-D-ribosyl)anthranilate + diphosphate = 5-phospho-alpha-D-ribose 1-diphosphate + anthranilate [RHEA:11768]
  Cofactors: Mg(2+)
  Evidence for the pathway: by sequence model
